Type: protein
Organism: Homo sapiens

Targets:
- [this protein] increases the expression of ABCA3 by transcriptional regulation (indirect). PMID 21526180
- [this protein] increases the expression of ABCG2 by transcriptional regulation (indirect). PMID 21526180
- [this protein] increases the expression of CECR2 by transcriptional regulation. PMID 33144328
- [this protein] increases the expression of HOXA9 by transcriptional regulation (indirect). PMID 24051379
- [this protein] increases the expression of NANOG by transcriptional regulation. PMID 16840789
- [this protein] increases the expression of ZEB1 by transcriptional regulation (indirect). PMID 23954296
- [this protein] represses the expression of CDH1 by transcriptional regulation (indirect). PMID 23954296
- [this protein] represses the expression of PTEN by transcriptional regulation (indirect). PMID 19440552
- [this protein] represses the expression of SALL1 by transcriptional regulation (indirect). PMID 19440552

Regulator: SALL4
Identifier: Q9UJQ4
Protein name: Sal-like protein 4